Pathway figure: PIAS family in cancer: from basic mechanisms to clinical applications
Paper: PIAS family in cancer: from basic mechanisms to clinical applications. Xiaomeng Li, et al. Front Oncol. 2024;14(NA). PMC10999569, F3
Possible Homo sapiens genes, matched automatically to the figure's text: TNF, PIAS1, PIAS3, PIAS4

Caption: PIAS as downregulators of JAK/STAT, Smed signaling pathways, and NF kb pathway
